Possible Homo sapiens genes, matched automatically to the figure's text: MST1, LATS2, LATS1
Possible Mus musculus genes, matched automatically to the figure's text: Mst1, Lats2, Lats1

Caption: Hippo signaling pathway cascade relies on the activation of its downstream target, YAP. Phosphorylation cascade mediated via MST1/2 and LATS1/2 results in YAP phosphorylation and cytoplasmic retention thus preventing its nuclear translocation. When the Hippo pathway is “off”, the YAP is transferred into the cell nucleus and binds with the TEAD starting the transcription of antiapoptotic and survival-promoting genes.
Paper: Hippo Signaling Pathway as a New Potential Target in Non-Melanoma Skin Cancers: A Narrative Review. Igor Aleksander Bednarski, et al. Life (Basel). 2021 Jul;11(7):680. PMC8306788, F1
Pathway figure: Hippo Signaling Pathway as a New Potential Target in Non-Melanoma Skin Cancers: A Narrative Review
